Pathway figure: Effect and regulation of the NLRP3 inflammasome during fibrosis
Paper: Inflammasome as an Effective Platform for Fibrosis Therapy. Ting-Ting Chen, et al. J Inflamm Res. 2021;14:1575-1590. PMC8069677, F4
Candidate Homo sapiens genes, from OCR of the figure and alias matching: IL1B, TLR4, TGFBR3, SMAD2, SMAD3, NLRP3, NOX4, SMAD4

Caption: Effect and regulation of the NLRP3 inflammasome during fibrosis. Lipopolysaccharide (LPS) and other compounds induces TLR4 (toll-like receptor 4)-dependent activation of nuclear transcription factor kappa B (NF-κB), resulting in NLRP3, pro-IL-1β and pro-IL-18 expression. For instance, alcohol consumption increases permeability of the intestine to bacterial endotoxin that in turn, elevates LPS levels during alcoholic liver disease. The increase in NADPH oxidase 4 (NOX4) levels promotes mitochondrial reactive oxygen species (ROS) that leads to inflammasome activation. Thioredoxin-interacting protein (TXNIP) modulates the biological structure of NLRP3 leading to NLRP3 inflammasome assembly. Additionally, NLRP3 may damage the function of mitochondrial and induce mitochondrial ROS production, ultimately promoting NLRP3 inflammasome activation. Increased NLRP3 also involved in the transforming growth factor (TGF-β)-mediated Smad2/3 phosphorylation. IL-1β and IL-18 secreted by the inflammasome can stimulate myofibroblasts to remain activated; with the excessive extracellular matrix (ECM)-producing capacity of these cells eventually contributing to fibrosis. The mature form of IL-1β and IL-18 reaches its receptor to promote the transcription of NF-κB and increase the expression of TGF-β1. The secreted TGF-β1 binds to its receptor, triggering the Smad-dependent pathway and promoting the progression of fibrosis.
